MNXR114106: L-ornithine,NADH:oxygen oxidoreductase (N5-hydroxylating)

Reaction: NADH + O2 + L-ornithine = N(5)-hydroxy-L-ornithine + NAD(+) + H2O
Mass and charge balanced.
Compounds:
- NADH (MNXM10; chebi:57945), C21H27N7O14P2, charge -2, SMILES NC(=O)C1=CN([C@@H]2O[C@H](COP(=O)([O-])OP(=O)([O-])OC[C@H]3O[C@@H](N4C=NC5=C4N=CN=C5N)[C@H](O)[C@@H]3O)[C@@H](O)[C@H]2O)C=CC1
- O2 (MNXM735438; chebi:15379), O2, charge 0, SMILES O=O
- L-ornithine (MNXM741175; chebi:46911), C5H13N2O2, charge 1, SMILES [NH3+]CCC[C@H]([NH3+])C(=O)[O-]
- N(5)-hydroxy-L-ornithine (MNXM6354; chebi:78275), C5H12N2O3, charge 0, SMILES [NH3+][C@@H](CCCNO)C(=O)[O-]
- NAD(+) (MNXM8; chebi:57540), C21H26N7O14P2, charge -1, SMILES NC(=O)C1=CC=C[N+]([C@@H]2O[C@H](COP(=O)([O-])OP(=O)([O-])OC[C@H]3O[C@@H](N4C=NC5=C4N=CN=C5N)[C@H](O)[C@@H]3O)[C@@H](O)[C@H]2O)=C1
- H2O (WATER; mnx:WATER), H2O, charge 0, SMILES [H]O[H]
EC numbers: 1.14.13.196 (L-ornithine N(5)-monooxygenase [NAD(P)H])

The same reaction in each source database:
- KEGG R10790 (L-ornithine,NADH:oxygen oxidoreductase (N5-hydroxylating)): L-Ornithine + NADH + H+ + Oxygen <=> N5-Hydroxy-L-ornithine + NAD+ + H2O
- Rhea 41512: L-ornithine + NADH + O2 = N(5)-hydroxy-L-ornithine + NAD(+) + H2O
